Regulated entity: NID1
Type: protein
Organism: Homo sapiens
Identifier: P14543
Protein name: Nidogen-1

Curated causal relations that act on it:
- MAPK1 (Mitogen-activated protein kinase 1) acts, with unknown effect, on NID1 by phosphorylation at Ser333 (YSVPSVLsPRRAATE).
  Evidence (PMID 22028470; Mus musculus, NIH-3T3 cell): We have optimized a chemical genetic system using analog-sensitive ERK2, a form of ERK2 engineered to use an analog of adenosine 5'-triphosphate (ATP), to tag and isolate ERK2 substrates in vitro. This approach identified 80 proteins phosphorylated by ERK2, 13 of which are known ERK2 substrates. With this improved methodology, we detected 98 sites directly phosphorylated by ERK2 on 80 proteins from NIH 3T3-L1 fibroblasts. Thirteen of these proteins are known substrates and the rest represent previously unknown kinase/substrate interactions. (table1)